microRNA: hsa-miR-432-3p
Species: Bos taurus
Database: miRTarBase
Content: experimentally tested microRNA to target interactions; genes are those of the organism named

Repressed targets with strong evidence (1):
- TTN (titin): Luciferase reporter assay, Western blotting, Immunofluorescence, qRT-PCR, Flow cytometry; PMID 31770673
